Mff (MGI:MGI:1922984)
GO-CAM causal activity model. Organism: Mus musculus.

Annotated activities:
- Mff acts causally upstream of or within mitochondrion organization [GO_REF:0000008]
- Mff has protein binding; input Dnm1l [PMID 21149567]
Other statements:
- Mff (located in mitochondrial outer membrane) [PMID 21149567]